Nitrogen Metabolism in Escherichia coli UMN026
Subsystem of iECUMN_1333, a genome-scale metabolic model of Escherichia coli UMN026. It holds 10 reactions and 15 genes.

reaction | equation | compartment | EC | gene rule | PMID
Allantoinase | Allantoin + H2O → Allantoate + H+ | cytosol | 3.5.2.5 | allB [ECUMN_0552] | -
Cyanate aminohydrolase | Cyanate + 3 H+ + Bicarbonate → 2 CO2 + Ammonium | cytosol | 4.2.1.104 | cynS [ECUMN_0383] | -
NADH:flavorubredoxin oxidoreductase | H+ + NADH + 2 Nitric oxide → H2O + Nitrous oxide + NAD+ | cytosol | 1.7.1.14 | norV [ECUMN_3031] and norW [ECUMN_3032] | -
Nitrate reductase (Ubiquinol-8) | Nitrate [periplasm] + Ubiquinol-8 [cytosol] → H2O [periplasm] + Nitrite [periplasm] + Ubiquinone-8 [cytosol] | several | - | (napB [ECUMN_2538] and napA [ECUMN_2541]) and napC [ECUMN_2537] and napG [ECUMN_2540] and napH [ECUMN_2539] | -
Nitrite Reductase (Ubiquinole-8, periplasm) | 2 H+ [periplasm] + Nitrite [periplasm] + 3 Ubiquinol-8 [cytosol] → 2 H2O [periplasm] + Ammonium [periplasm] + 3 Ubiquinone-8 [cytosol] | several | - | nrfA [ECUMN_4606] and nrfB [ECUMN_4607] and nrfC [ECUMN_4608] and nrfD [ECUMN_4609] | -
Nitrite Reductase (Menaquinole-8, periplasm) | 2 H+ [periplasm] + 3 Menaquinol 8 [cytosol] + Nitrite [periplasm] → 2 H2O [periplasm] + 3 Menaquinone 8 [cytosol] + Ammonium [periplasm] | several | - | nrfA [ECUMN_4606] and nrfB [ECUMN_4607] and nrfC [ECUMN_4608] and nrfD [ECUMN_4609] | -
Nitrate reductase (Menaquinol-8) (periplasm) | Menaquinol 8 [cytosol] + Nitrate [periplasm] → H2O [periplasm] + Menaquinone 8 [cytosol] + Nitrite [periplasm] | several | 1.7.99.4 | (napB [ECUMN_2538] and napA [ECUMN_2541]) and napC [ECUMN_2537] | -
Nitric oxide dioxygenase | NADH + 2 Nitric oxide + 2 O2 → H+ + NAD+ + 2 Nitrate | cytosol | 1.14.12.17 | hmp [ECUMN_2872] | -
Nitric oxide dioxygenase | NADPH + 2 Nitric oxide + 2 O2 → H+ + NADP+ + 2 Nitrate | cytosol | 1.14.12.17 | hmp [ECUMN_2872] | -
Ureidoglycolate hydrolase | H2O + 2 H+ + (-)-Ureidoglycolate → CO2 + Glyoxylate + 2 Ammonium | cytosol | 3.5.3.19, 3.5.1.116 | allA [ECUMN_0546] | -

Genes: allB, cynS, norV, norW, napB, napA, napC, napG, napH, hmp, nrfA, nrfB, nrfC, nrfD, allA